Organism: Homo sapiens

Regulation collected from pathway and interaction resources:
- IL7 (Interleukin-7) activates [this gene product] [CellCall, CellTalkDB, DIP, DLRP, EMBRACE, Fantom5, Guide2Pharma, HINT, HPMR, HPRD, InnateDB, IntAct, Kirouac2010, Lit-BM-17, NetPath, Ramilowski2015, SIGNOR, SPIKE, STRING, SignaLink3, UniProt, Wang, connectomeDB2020, iTALK; PMID 10390077, 11858939, 7522165, 1558969, 19141282, 8409434, 8266077, 8128231, 2317865, 20089933, 8204885, 17145710, 23331499]
- JAK1 (Tyrosine-protein kinase JAK1) activates [this gene product] [HPRD, InnateDB, NetPath, PhosphoPoint, REACH, SPIKE, Wang; PMID 15996891, 8647212, 20167604, 20974963, 27729062, 10781830]
- JAK3 (Tyrosine-protein kinase JAK3) activates [this gene product] [HPRD, InnateDB, NetPath, PhosphoPoint, SPIKE, Sparser, Wang; PMID 15996891, 7481769, 20167604, 22551764, 27423467, 10781830]
- TSLP (Thymic stromal lymphopoietin) activates [this gene product] [CellCall, CellTalkDB, EMBRACE, Fantom5, Guide2Pharma, HINT, HPRD, InnateDB, NetPath, Ramilowski2015, UniProt, Wang, connectomeDB2020, iTALK, scConnect; PMID 11418668, 28368013, 10881176, 10974032]
- FYN (Tyrosine-protein kinase Fyn) acts on [this gene product] [HPRD, InnateDB, NetPath, PhosphoPoint, SPIKE, Wang; PMID 7515933, 16713569]
- KIT (Mast/stem cell growth factor receptor Kit) acts on [this gene product] [Cellinker, NetPath; PMID 17554063]
- LYN (Tyrosine-protein kinase Lyn) acts on [this gene product] [HPRD, PhosphoPoint; PMID 7515933]
- PTK2B (Protein-tyrosine kinase 2-beta) acts on [this gene product] [HPRD, NetPath, PhosphoPoint, SPIKE, Wang; PMID 10702271]
- Signalling regulators without a cited paper, each inhibits [this gene product]: CBL, CBLB, CBLC, PTPN6, SOCS1, SOCS2, SOCS3, SOCS4, SOCS5, SOCS7 [Wang]
- FOXO1 (Forkhead box protein O1) induces transcription of [this gene product] [ExTRI, GEREDB, IntAct, NTNU.Curated; PMID 18978794, 19136962, 19285438, 21532575]
- SPI1 (Transcription factor PU.1) induces transcription of [this gene product] [ExTRI, NTNU.Curated; PMID 11869689, 12027437, 17392277]
- AR (Androgen receptor) regulates transcription of [this gene product] [HTRIdb; PMID 20610535]
- BRD4 (Bromodomain-containing protein 4) induces transcription of [this gene product] [IntAct; PMID 23791182]
- ETS1 (Protein C-ets-1) induces transcription of [this gene product] [ExTRI, NTNU.Curated, PAZAR, DoRothEA confidence D; PMID 21148801]
- FOSB+JUN complex induces transcription of [this gene product] [ExTRI, GEREDB, NTNU.Curated; PMID 17442952]
- FOSB+JUNB complex induces transcription of [this gene product] [ExTRI, GEREDB, NTNU.Curated; PMID 17442952]
- FOSB+JUND complex induces transcription of [this gene product] [ExTRI, GEREDB, NTNU.Curated; PMID 17442952]
- FOSL1+JUN complex induces transcription of [this gene product] [ExTRI, GEREDB, NTNU.Curated; PMID 17442952]
- FOSL1+JUNB complex induces transcription of [this gene product] [ExTRI, GEREDB, NTNU.Curated; PMID 17442952]
- FOSL1+JUND complex induces transcription of [this gene product] [ExTRI, GEREDB, NTNU.Curated; PMID 17442952]
- FOSL2+JUN complex induces transcription of [this gene product] [ExTRI, GEREDB, NTNU.Curated; PMID 17442952]
- FOSL2+JUNB complex induces transcription of [this gene product] [ExTRI, GEREDB, NTNU.Curated; PMID 17442952]
- FOSL2+JUND complex induces transcription of [this gene product] [ExTRI, GEREDB, NTNU.Curated; PMID 17442952]
- FOS+JUN complex induces transcription of [this gene product] [ExTRI, GEREDB, NTNU.Curated; PMID 17442952]
- FOS+JUNB complex induces transcription of [this gene product] [ExTRI, GEREDB, NTNU.Curated; PMID 17442952]
- FOS+JUND complex induces transcription of [this gene product] [ExTRI, GEREDB, NTNU.Curated; PMID 17442952]
- FOXP3 (Forkhead box protein P3) regulates transcription of [this gene product] [HTRIdb; PMID 20554955]
- JUN (Transcription factor Jun) induces transcription of [this gene product] [ExTRI, GEREDB, HOCOMOCO, NTNU.Curated, RegNetwork, TRED, DoRothEA confidence C; PMID 17442952]
- JUN complex induces transcription of [this gene product] [ExTRI, GEREDB, NTNU.Curated; PMID 17442952]
- JUNB complex induces transcription of [this gene product] [ExTRI, GEREDB, NTNU.Curated; PMID 17442952]
- JUNB+JUND complex induces transcription of [this gene product] [ExTRI, GEREDB, NTNU.Curated; PMID 17442952]
- JUND complex induces transcription of [this gene product] [ExTRI, GEREDB, NTNU.Curated; PMID 17442952]
- JUN+JUNB complex induces transcription of [this gene product] [ExTRI, GEREDB, NTNU.Curated; PMID 17442952]
- JUN+JUND complex induces transcription of [this gene product] [ExTRI, GEREDB, NTNU.Curated; PMID 17442952]
- NOTCH1 (Neurogenic locus notch homolog protein 1) induces transcription of [this gene product] [SIGNOR; PMID 22577461]
- NR3C1 (Glucocorticoid receptor) induces transcription of [this gene product] [ExTRI, NTNU.Curated; PMID 15944284]
- RELA (Transcription factor p65) induces transcription of [this gene product] [HTRI, HTRIdb, DoRothEA confidence D; PMID 18226221]
- RUNX1 (Runt-related transcription factor 1) induces transcription of [this gene product] [JASPAR, PAZAR, Pavlidis2021, DoRothEA confidence C; PMID 24374627]
- Small molecules without a cited paper, each acts on [this gene product]: 25126798 [CancerDrugsDB]
- Binding partners, no direction known: FOXO6 [KEGG]; IL2RG [HPRD, InnateDB, NetPath, SPIKE, Wang; PMID 8266077, 20167604]; [this gene product] [HINT, NetPath; PMID 22308406, 31439943, 35332283, 10702271, 17554063, 20974963, 7481769, 7515933, 7522165, 7719938, 8266077, 8647212]; ITGA2B [InnateDB, Wang; PMID 20167604]; STAT3 [HPRD, InnateDB, NetPath; PMID 7719938, 20167604]

Intercellular roles and location: adhesion, cell adhesion, cell surface, extracellular, intracellular, ligand, plasma membrane, plasma membrane transmembrane, receptor, secreted, transmembrane, transmembrane predicted
NetPath pathways: Interleukin-7 (IL-7); Kit Receptor; Thymic stromal lymphopoietin (TSLP)
SignaLink pathways: JAK/STAT

Target: IL7R
Identifier: P16871
Protein name: Interleukin-7 receptor subunit alpha